Paper: PMC2796913
Pathway figure: On the basis of the isotope labeling patterns, the genetic analysis, and the enzymatic studies, a reasonable biosynthetic pathway for the formation of the aziridine carboxylate starter unit can now be formulated ()
